ZNF268 (Homo sapiens): relations recorded in Comparative Toxicogenomics Database

ZNF268 is affected by acrolein [PMID 32699268]; acrylamide [PMID 32763439]; alpha-pinene [PMID 32699268]; avobenzone [PMID 31016361]; benzo[a]pyrene [PMID 27901495]; cyclosporin A [PMID 25562108]; dicrotophos [PMID 28302478]; disodium selenite [PMID 18175754]; ethyl methanesulfonate [PMID 23649840]; formaldehyde [PMID 23649840]; lead(0) [PMID 28903495]; methyl methanesulfonate [PMID 23649840]; methylmercury chloride [PMID 28001369]; ozone [PMID 32699268]; progesterone [PMID 18070364]; sodium arsenite [PMID 28589171, 28595984, 34032870]; sunitinib [PMID 31533062]; urethane [PMID 28818685]; valproic acid [PMID 23179753, 25979313, 27188386, 28001369]; volatile organic compound [PMID 32699268].